Organism: Bos taurus
Type: enzyme
General function: Amino acid transport and metabolism

## Associated metabolites
Pyridoxal 5'-phosphate

Protein: SDSL protein (gene SDSL, UniProt A5PKH5, BMDBP01371)